Predicted human protein complexes, hu.MAP 2.0, confidence level 4 of 5 (1 is the highest)

Complex 04702: S100A10, ANXA13, AHNAK2, TCEAL8, ANXA2
Complex 04704: RGPD2, B2M
Complex 04709: ERCC5, ERCC2, MNAT1, TRMT1, CCNH, CDK7
Complex 04712: POLRMT, PPP6R2, RIOX1, RPL10, AAMP
Complex 04719: USP22, NT5E, USP3
Complex 04720: NFE2L3, ATP23, BACH1, MAFK, MAFB, MAFG
Complex 04723: C5orf46, PPCS
Complex 04724: SEC11C, SEC11A, SPCS2, SPCS1, SPCS3, PVRIG
Complex 04726: HMGCS1, NDRG2, TYMS
Complex 04728: PDCD4, HDGF
Complex 04732: SLC22A16, CPEB1, ACSM1, GBP5
Complex 04733: KRT40, HIF1A, MYH3, MYH4
Complex 04743: RSPRY1, GALNT3, INF2
Complex 04745: NAA20, SUMO4, SGTA, GMFB, SFN
Complex 04746: TMEM30B, IGDCC4, SGCE, CA12, PRTG
Complex 04748: MLLT10, ZC3H10, CEBPG, DOT1L, MLLT6
Complex 04751: LRRC4B, LRRC4C
Complex 04753: PALM2AKAP2, C2orf88, PRKAR1B, PRKAR1A, GPR161, AKAP3
Complex 04754: EIF4ENIF1, EIF4EBP2, EIF4EBP1, EIF4E2, ANGEL1, EIF4E
Complex 04756: MTHFD2L, MTHFD2
Complex 04757: EMILIN2, ZNF260, MATN2, NELL2, NELL1
Complex 04759: RNF41, TTC1, LCP1
Complex 04762: ZSWIM8, MTERF3, PTCD1, TRUB2, MRPL4
Complex 04768: TOP3B, FMR1, PUM1
Complex 04773: CHRND, FICD
Complex 04775: TEX28;TEX28P1;TEX28P2, TMCC2, TMCC1, TMCC3, BLTP2
Complex 04779: CFAP298, KLK5
Complex 04781: TBC1D32, FOXJ1, FOXN3, CDK20, RFX3, RFX1
Complex 04783: POLR2J2, POLR2G, CTDP1, MCFD2, MYZAP
Complex 04794: TAF1A, TAF1C, TAF1D, TAF1B, TBPL2
Complex 04796: RSPH10B2, DNAJB11, SDF2L1, NUBPL, SIMC1, SDF2
Complex 04798: SLCO1B1, USO1
Complex 04805: AMOTL2, AMOTL1, PALS1, TEAD3, CRB3, YAP1
Complex 04810: LRPPRC, SLIRP, CDH1
Complex 04811: MOV10, TUT4
Complex 04813: CACNA2D2, COL6A2, PTPRK
Complex 04816: NCKIPSD, FCHSD1, ITSN2, PALLD, GAS7
Complex 04817: EIF5A2, EIF5A, USP13, DOHH, AGL
Complex 04818: TSPAN3, PI4K2A, CD320, EPHA5
Complex 04823: SERPINB3, SERPINB4, CLEC2L